MNXR136546: rbs_595

Reaction: Mal-EIIBC (MNXM7502) + YpqE-EIIA-phosphate (MNXM7885) = Mal-EIIBC-phosphate (MNXM7503) + YpqE-EIIA (MNXM7884)
Not balanced or not checked.
Compounds:
- Mal-EIIBC (MNXM7502; seedM:cpd16156)
- YpqE-EIIA-phosphate (MNXM7885; seedM:cpd16210)
- Mal-EIIBC-phosphate (MNXM7503; seedM:cpd16157)
- YpqE-EIIA (MNXM7884; seedM:cpd16209)

The same reaction in each source database:
- ModelSEED rxn11193 (rbs_595): Mal-EIIBC + YpqE-EIIA-phosphate = Mal-EIIBC-phosphate + YpqE-EIIA
